Organism: Shimwellia blattae (strain ATCC 29907 / DSM 4481 / JCM 1650 / NBRC 105725 / CDC 9005-74) (Escherichia blattae)

Sub-pathway: pyruvate from D-glyceraldehyde 3-phosphate
Step 1 of 5: Glyceraldehyde-3-phosphate dehydrogenase, gene gapA (EBL_c23540), UniProt I2BA89, EC 1.2.1.12
  D-glyceraldehyde 3-phosphate + phosphate + NAD(+) = (2R)-3-phospho-glyceroyl phosphate + NADH + H(+) [RHEA:10300]
  Location: Cytoplasm
  Function: Catalyzes the oxidative phosphorylation of glyceraldehyde 3-phosphate (G3P) to 1,3-bisphosphoglycerate (BPG) using the cofactor NAD. The first reaction step involves the formation of a hemiacetal intermediate between G3P and a cysteine residue, and this hemiacetal intermediate is then oxidized to a thioester, with concomitant reduction of NAD to NADH. The reduced NADH is then exchanged with the second NAD, and the thioester is attacked by a nucleophilic inorganic phosphate to produce BPG.
  Evidence for the pathway: curator inference

Pathway: glycolysis (carbohydrate degradation) in Shimwellia blattae (strain ATCC 29907 / DSM 4481 / JCM 1650 / NBRC 105725 / CDC 9005-74) (Escherichia blattae).
